Rhpn1 (MGI:MGI:1098783)
Organism: Mus musculus
Type: Gene Ontology causal activity model

Annotated activities:
- Rhpn1 acts causally upstream of or within kidney development [PMID 25071083]
- Rhpn1 acts causally upstream of or within focal adhesion assembly [PMID 25071083]
- Rhpn1 acts causally upstream of or within negative regulation of stress fiber assembly (occurs in podocyte) [PMID 25071083]
- Rhpn1 acts causally upstream of or within plasma membrane bounded cell projection morphogenesis (occurs in podocyte foot) [PMID 25071083]
- Rhpn1 acts causally upstream of or within glomerular filtration [PMID 25071083]
- Rhpn1 acts causally upstream of or within renal albumin absorption [PMID 25071083]
- Rhpn1 has protein binding; input Arhgef28 [PMID 8571126]
Other statements:
- Rhpn1 (located in cell periphery (part of podocyte)) [PMID 25071083]
- Rhpn1 (located in plasma membrane (part of podocyte)) [PMID 25071083]